dihydropyoverdine I (cpd48280) in ModelSEED biochemistry

formula C56H90N18O22, charge 2, mass 1367.434; SMILES CC(O)[C@@H]1NC(=O)[C@H](CCCN(O)C=O)NC(=O)[C@@H](NC(=O)[C@H](CCCN(O)C=O)NC(=O)[C@H](CO)NC(=O)[C@H](CCCNC(N)=[NH2+])NC(=O)[C@H](CO)NC(=O)[C@@H]2CCNC3=[N+]2c2cc(O)c(O)cc2CC3NC(=O)CC[C@H]([NH3+])C(=O)[O-])CCCCNC(=O)[C@H](C(C)O)NC1=O; InChIKey XJMZYXAYMUPRNW-RORTWUPQSA-P

MetaCyc CPD-22393

Formed in:
- O2 + ferribactin => H2O + dihydropyoverdine I (rxn57751)
Consumed in:
- Acceptor + dihydropyoverdine I <=> Pyoverdine I + Donor-H2 (rxn59775)